Organism: Pyropia yezoensis (Susabi-nori) (Porphyra yezoensis)

Sub-pathway: L-glutamate from 2-oxoglutarate and L-glutamine (ferredoxin route)
Step 1 of 1: Ferredoxin-dependent glutamate synthase, gene gltB, UniProt Q1XDB2, EC 1.4.7.1
  2 oxidized [2Fe-2S]-[ferredoxin] + 2 L-glutamate = L-glutamine + 2 reduced [2Fe-2S]-[ferredoxin] + 2-oxoglutarate + 2 H(+) [RHEA:12128]
  Cofactors: [3Fe-4S] cluster, FAD, FMN
  Location: Plastid, chloroplast stroma

Pathway: L-glutamate biosynthesis via GLT pathway (amino-acid biosynthesis) in Pyropia yezoensis (Susabi-nori) (Porphyra yezoensis).
